Rcn2 (MGI:MGI:1349765)
Organism: Mus musculus
Type: Gene Ontology causal activity model

Annotated activities:
- Rcn2 has protein binding; input Stk40 [PMID 23043544]